MNXR194545: reaction in the MetaNetX namespace

Reaction: kynurenate (MNXM1113) + L-tryptophan (MNXM741553) + H2O (WATER) = indole-3-pyruvate (MNXM315) + L-kynurenine (MNXM733142)
Mass and charge balanced.
Compounds:
- kynurenate (MNXM1113; chebi:58454), C10H6NO3, charge -1, SMILES O=C([O-])C1=NC2=C(C=CC=C2)C(O)=C1
- L-tryptophan (MNXM741553; chebi:57912), C11H12N2O2, charge 0, SMILES [NH3+][C@@H](CC1=CNC2=C1C=CC=C2)C(=O)[O-]
- H2O (WATER; mnx:WATER), H2O, charge 0, SMILES [H]O[H]
- indole-3-pyruvate (MNXM315; chebi:17640), C11H8NO3, charge -1, SMILES O=C([O-])C(=O)CC1=CNC2=C1C=CC=C2
- L-kynurenine (MNXM733142; chebi:57959), C10H12N2O3, charge 0, SMILES NC1=CC=CC=C1C(=O)C[C@H]([NH3+])C(=O)[O-]

The same reaction in each source database:
- Rhea 66052: indole-3-pyruvate + L-kynurenine = kynurenate + L-tryptophan + H2O
